A compound

[Properties]
* Formula: C5H12O7P2
* Exact mass: 246.0058
* Mol weight: 246.09

[Reactions]
* ATP + (R)-5-Diphosphomevalonate <=> ADP + Orthophosphate + this compound + CO2 (R01121, EC 4.1.1.33)
* this compound <=> Dimethylallyl diphosphate (R01123, EC 5.3.3.2)
* Dimethylallyl diphosphate + this compound <=> Diphosphate + Geranyl diphosphate (R01658, EC 2.5.1.1)
* Dimethylallyl diphosphate + this compound <=> Diphosphate + Neryl diphosphate (R01659, EC 2.5.1.142, 2.5.1.28)
* Geranyl diphosphate + this compound <=> Diphosphate + trans,trans-Farnesyl diphosphate (R02003, EC 2.5.1.10)
* trans,trans-Farnesyl diphosphate + this compound <=> Diphosphate + Geranylgeranyl diphosphate (R02061, EC 2.5.1.29)
* n Isopentenyl diphosphate <=> cis-1,4-Polyisoprene + n Diphosphate (R03917, EC 2.5.1.20)
* trans,trans-Farnesyl diphosphate + this compound <=> trans,trans,cis-Geranylgeranyl diphosphate + Diphosphate (R05555, EC 2.5.1.-)
* trans,trans-Farnesyl diphosphate + n Isopentenyl diphosphate <=> ditrans,polycis-Polyprenyl diphosphate + n Diphosphate (R05556, EC 2.5.1.87)
* all-trans-Octaprenyl diphosphate + Diphosphate <=> all-trans-Heptaprenyl diphosphate + this compound (R05611, EC 2.5.1.-)
* all-trans-Hexaprenyl diphosphate + this compound <=> all-trans-Heptaprenyl diphosphate + Diphosphate (R05612, EC 2.5.1.-)
* all-trans-Pentaprenyl diphosphate + this compound <=> all-trans-Hexaprenyl diphosphate + Diphosphate (R05613, EC 2.5.1.-)
* 1-Hydroxy-2-methyl-2-butenyl 4-diphosphate + 2 Reduced ferredoxin + 2 H+ <=> this compound + 2 Oxidized ferredoxin + H2O (R05884, EC 1.17.7.4)
* trans,trans-Farnesyl diphosphate + 8 this compound <=> di-trans,poly-cis-Undecaprenyl diphosphate + 8 Diphosphate (R06447, EC 2.5.1.31)
* all-trans-Octaprenyl diphosphate + this compound <=> Diphosphate + all-trans-Nonaprenyl diphosphate (R07267, EC 2.5.1.-)
* di-trans,poly-cis-Decaprenyl diphosphate + this compound <=> Diphosphate + di-trans,poly-cis-Undecaprenyl diphosphate (R07269, EC 2.5.1.-)
* Geranylgeranyl diphosphate + this compound <=> all-trans-Pentaprenyl diphosphate + Diphosphate (R07475, EC 2.5.1.81)
* poly-cis-Polyprenyl diphosphate + this compound <=> poly-cis-Polyprenyl diphosphate longer by one C5 unit + Diphosphate (R08400, EC 2.5.1.20)
* Geranyl diphosphate + this compound <=> 2-cis,6-trans-Farnesyl diphosphate + Diphosphate (R08528, EC 2.5.1.68)
* all-trans-Nonaprenyl diphosphate + this compound <=> all-trans-Decaprenyl diphosphate + Diphosphate (R08747, EC 2.5.1.-)
* trans,trans,cis-Geranylgeranyl diphosphate + this compound <=> di-trans,poly-cis-Pentaprenyl diphosphate + Diphosphate (R08748, EC 2.5.1.-)
* di-trans,poly-cis-Pentaprenyl diphosphate + this compound <=> di-trans,poly-cis-Hexaprenyl diphosphate + Diphosphate (R08749, EC 2.5.1.-)
* di-trans,poly-cis-Hexaprenyl diphosphate + this compound <=> di-trans,poly-cis-Heptaprenyl diphosphate + Diphosphate (R08750, EC 2.5.1.-)
* di-trans,poly-cis-Heptaprenyl diphosphate + this compound <=> di-trans,poly-cis-Octaprenyl diphosphate + Diphosphate (R08751, EC 2.5.1.-)
* di-trans,poly-cis-Octaprenyl diphosphate + this compound <=> di-trans,poly-cis-Nonaprenyl diphosphate + Diphosphate (R08752, EC 2.5.1.-)
* di-trans,poly-cis-Nonaprenyl diphosphate + this compound <=> di-trans,poly-cis-Decaprenyl diphosphate + Diphosphate (R08753, EC 2.5.1.-)
* 2-cis,6-trans-Farnesyl diphosphate + 7 this compound <=> trans,octacis-Decaprenyl diphosphate + 7 Diphosphate (R09244, EC 2.5.1.86)
* trans,trans-Farnesyl diphosphate + 3 this compound <=> all-trans-Hexaprenyl diphosphate + 3 Diphosphate (R09245, EC 2.5.1.83)
* Geranylgeranyl diphosphate + 2 this compound <=> all-trans-Hexaprenyl diphosphate + 2 Diphosphate (R09246, EC 2.5.1.82)
* trans,trans-Farnesyl diphosphate + 4 this compound <=> all-trans-Heptaprenyl diphosphate + 4 Diphosphate (R09247, EC 2.5.1.30)
* trans,trans-Farnesyl diphosphate + 5 this compound <=> all-trans-Octaprenyl diphosphate + 5 Diphosphate (R09248, EC 2.5.1.90)
* trans,trans-Farnesyl diphosphate + 7 this compound <=> all-trans-Decaprenyl diphosphate + 7 Diphosphate (R09249, EC 2.5.1.91)
* Geranyl diphosphate + 7 this compound <=> all-trans-Nonaprenyl diphosphate + 7 Diphosphate (R09250, EC 2.5.1.84)
* Geranylgeranyl diphosphate + 5 this compound <=> all-trans-Nonaprenyl diphosphate + 5 Diphosphate (R09251, EC 2.5.1.85)
* Dimethylallyl diphosphate + 2 this compound <=> 2 Diphosphate + 2-cis,6-cis-Farnesyl diphosphate (R09633, EC 2.5.1.92)
* Geranylgeranyl diphosphate + 7 this compound <=> 7 Diphosphate + tritrans,heptacis-Undecaprenyl diphosphate (R09730, EC 2.5.1.89)
* 2-cis,6-trans-Farnesyl diphosphate + n Isopentenyl diphosphate <=> n Diphosphate + trans,polycis-Polyprenyl diphosphate (R09731, EC 2.5.1.88)
* ATP + Isopentenyl phosphate <=> ADP + this compound (R10093, EC 2.7.4.26)
* Dimethylallyl diphosphate + 3 this compound <=> 3 Diphosphate + Nerylneryl diphosphate (R11940, EC 2.5.1.142)
* Neryl diphosphate + this compound <=> Diphosphate + 2-cis,6-cis-Farnesyl diphosphate (R12638, EC 2.5.1.142, 2.5.1.92)
* 2-cis,6-cis-Farnesyl diphosphate + this compound <=> Diphosphate + Nerylneryl diphosphate (R12639, EC 2.5.1.142)
* this compound + H2O <=> Isopentenyl phosphate + Orthophosphate (R13127, EC 3.6.1.76)
* Dimethylallyl diphosphate + 5 this compound <=> all-trans-Hexaprenyl diphosphate + 5 Diphosphate (R13302, EC 2.5.1.158)

[Pathways]
* Terpenoid backbone biosynthesis (map00900)
* Biosynthesis of various other secondary metabolites (map00997)
* Biosynthesis of various antibiotics (map00998)
* Biosynthesis of plant secondary metabolites (map01060)
* Biosynthesis of terpenoids and steroids (map01062)
* Biosynthesis of plant hormones (map01070)
* Metabolic pathways (map01100)
* Biosynthesis of secondary metabolites (map01110)
* Ferroptosis (map04216)

[Modules]
* C5 isoprenoid biosynthesis, mevalonate pathway (M00095)
* C5 isoprenoid biosynthesis, non-mevalonate pathway (M00096)
* C10-C20 isoprenoid biosynthesis, bacteria (M00364)
* C10-C20 isoprenoid biosynthesis, archaea (M00365)
* C10-C20 isoprenoid biosynthesis, plants (M00366)
* C10-C20 isoprenoid biosynthesis, non-plant eukaryotes (M00367)
* C5 isoprenoid biosynthesis, mevalonate pathway, archaea (M00849)
* Cyclooctatin biosynthesis, dimethylallyl-PP + isopentenyl-PP => cyclooctatin (M00921)

[Classification]
* Lipids > PR  Prenol lipids > PR01 Isoprenoids > PR0101 C5 isoprenoids (hemiterpenes)

This compound is Isopentenyl diphosphate.
KEGG compound C00129
Also called: Delta3-Isopentenyl diphosphate; Delta3-Methyl-3-butenyl diphosphate; 3-Methylbut-3-en-1-yl diphosphate

[Cross-references]
* CAS: 358-71-4
* PubChem: 3429
* ChEBI: 16584
* LIPIDMAPS: LMPR01010008
* KNApSAcK: C00000848
* PDB-CCD: IPE[PDBj]
* J-GLOBAL: J38.556E
